Organism: Homo sapiens

Subunits:
Adenomatous polyposis coli protein (APC, UniProt P25054). Tumor suppressor. Promotes rapid degradation of CTNNB1 and participates in Wnt signaling as a negative regulator. APC activity is correlated with its phosphorylation state. Activates the GEF activity of SPATA13 and ARHGEF4. Plays a role in hepatocyte growth factor (HGF)-induced cell migration. Required for MMP9 up-regulation via the JNK signaling pathway in colorectal tumor cells. Acts as a mediator of ERBB2-dependent stabilization of microtubules at the cell cortex. It is required for the localization of MACF1 to the cell membrane and this localization of MACF1 is critical for its function in microtubule stabilization.
Protein scribble homolog (SCRIB, UniProt Q14160). Scaffold protein involved in different aspects of polarized cells differentiation regulating epithelial and neuronal morphogenesis. Most probably functions in the establishment of apico-basal cell polarity. May function in cell proliferation regulating progression from G1 to S phase and as a positive regulator of apoptosis for instance during acinar morphogenesis of the mammary epithelium. May also function in cell migration and adhesion and hence regulate cell invasion through MAPK signaling. May play a role in exocytosis and in the targeting synaptic vesicles to synapses. Functions as an activator of Rac GTPase activity.

Enzyme or complex: SCRIB-APC complex